Pathway: IMP biosynthesis via de novo pathway
Organism: Teredinibacter turnerae (strain ATCC 39867 / T7901)

Class: Purine metabolism

Sub-pathway: 5-amino-1-(5-phospho-D-ribosyl)imidazole from N(2)-formyl-N(1)-(5-phospho-D-ribosyl)glycinamide
Step 2 of 2: Phosphoribosylformylglycinamidine cyclo-ligase, gene purM (TERTU_3013), UniProt C5BP01, EC 6.3.3.1
  2-formamido-N(1)-(5-O-phospho-beta-D-ribosyl)acetamidine + ATP = 5-amino-1-(5-phospho-beta-D-ribosyl)imidazole + ADP + phosphate + H(+) [RHEA:23032]
  Location: Cytoplasm
  Evidence for the pathway: by sequence model
